dimethylthioarsinic acid
Homo sapiens, Comparative Toxicogenomics Database, MeSH C547156

Dimethylthioarsinic acid results in increased expression of mRNA:
- AFF1, AFF4, CCND1, CSNK2A1, GTSE1, NQO1, PRDX6, SMAD4, TLR4 (PMID 19945496)

Dimethylthioarsinic acid results in decreased expression of mRNA:
- E2F1, E2F8, IL1A, NRG1 (PMID 19945496)
